Reaction: H(+) (MNXM1) [side 1] + ADP (MNXM40333) [side 1] + 8,9-epoxy-(5Z,11Z,14Z)-eicosatrienoate (MNXM6139) [side 2] + phosphate (MNXM9) [side 1] = ATP (MNXM3) [side 1] + 8,9-epoxy-(5Z,11Z,14Z)-eicosatrienoate (MNXM6139) [side 1] + H2O (WATER) [side 1]
Mass and charge balanced. Transport between compartments.
Compounds:
- H(+) (MNXM1; mnx:PROTON), H, charge 1, SMILES [H+]
- ADP (MNXM40333; chebi:456216), C10H12N5O10P2, charge -3, SMILES NC1=NC=NC2=C1N=CN2[C@@H]1O[C@H](COP(=O)([O-])OP(=O)([O-])[O-])[C@@H](O)[C@H]1O
- 8,9-epoxy-(5Z,11Z,14Z)-eicosatrienoate (MNXM6139; chebi:84025), C20H31O3, charge -1, SMILES CCCCC/C=C\C/C=C\CC1OC1C/C=C\CCCC(=O)[O-]
- phosphate (MNXM9; chebi:43474), HO4P, charge -2, SMILES [H]OP(=O)([O-])[O-]
- ATP (MNXM3; chebi:30616), C10H12N5O13P3, charge -4, SMILES NC1=NC=NC2=C1N=CN2[C@@H]1O[C@H](COP(=O)([O-])OP(=O)([O-])OP(=O)([O-])[O-])[C@@H](O)[C@H]1O
- H2O (WATER; mnx:WATER), H2O, charge 0, SMILES [H]O[H]

The same reaction in each source database:
- BiGG: ADP C10H12N5O10P2 [cytosol] + H+ [cytosol] + Phosphate [cytosol] + 8,9-EET [extracellular] = ATP C10H12N5O13P3 [cytosol] + H2O H2O [cytosol] + 8,9-EET [cytosol]
- VMH: Water [cytosol] + ATP [cytosol] + 8,9-EET [cytosol] => h [cytosol] + ADP [cytosol] + hydrogenphosphate [cytosol] + 8,9-EET [extracellular]

Names: Transport of 8, 9-EET, Active Transport

Source identifiers: BiGG C14769td2, VMH C14769td2
MetaNetX MNXR154990
